Ankrah2018 - The cost of metabolic interactions in symbioses between insects and bacteria with reduced genomes sharpshooter symbiosis (BioModels MODEL1806250004): genome-scale metabolic model of Graphocephala coccinea
Multi-compartment metabolic model of the sharpshooter Graphocephala coccinea and its endosymbionts Sulcia and Baumannia

The model has 890 reactions, 812 metabolites and 0 genes. Metabolites by compartment: baumannia 405, graphocephala 222, sulcia 146, extracellular 39.

Subsystems (reactions, genes):
- Reactions with no subsystem: 673, 0
- Transport reactions: 162, 0
- Exchange and demand reactions: 55, 0

Biomass reaction Biomass objective function: 0.37901 L-Glutamate + 5e-05 Nicotinamide adenine dinucleotide - reduced + 0.00215 Nicotinamide adenine dinucleotide + 38.1718 H2O + 45.7256 ATP + 0.1607 L-Glutamine + 5e-05 Acetyl-CoA + 6e-06 Coenzyme A + 0.0004 Nicotinamide adenine dinucleotide phosphate - reduced + 0.00013 Nicotinamide adenine dinucleotide phosphate + 0.28334 L-Aspartate + 0.001 AMP + 0.21594 L-Arginine + 3e-06 Succinyl-CoA + 0.43881 L-Lysine + 0.25236 L-Threonine + 0.32982 L-Serine + 0.03107 L-Tryptophan + 0.15598 L-Phenylalanine + 0.43019 L-Isoleucine + 0.36104 L-Valine + 0.42814 L-Leucine + 0.03231 L-Cysteine + 0.3208 L-Alanine + 5e-05 [2Fe-2S] iron-sulfur cluster + 5e-05 acyl carrier protein + 0.14595 L-Methionine + 0.27238 L-Asparagine + 0.32163 Glycine + 0.082 L-Histidine + 0.15415 L-Proline + 0.12909 L-Tyrosine + 0.039055 dATP + 0.011138 dCTP + 0.011138 dGTP + 0.039055 dTTP + 0.126 CTP + 0.203 GTP + 0.136 UTP + 5e-05 Thiamine diphosphate => 45.5608 H+ + 45.5608 ADP + 45.5628 Phosphate + 0.7302 Diphosphate

Biomass reaction Biomass objective function: 0.37901 L-Glutamate + 0.28334 L-Aspartate + 44.8032 H2O + 0.32163 Glycine + 0.15415 L-Proline + 45.7256 ATP + 0.203 GTP + 0.0004 Nicotinamide adenine dinucleotide phosphate - reduced + 0.00013 Nicotinamide adenine dinucleotide phosphate + 5e-05 Acetyl-CoA + 0.32982 L-Serine + 6e-06 Coenzyme A + 0.03231 L-Cysteine + 0.001 AMP + 0.1607 L-Glutamine + 0.00215 Nicotinamide adenine dinucleotide + 0.082 L-Histidine + 5e-05 Nicotinamide adenine dinucleotide - reduced + 0.14595 L-Methionine + 5e-05 5,6,7,8-Tetrahydrofolate + 0.001 Riboflavin + 1e-05 Flavin adenine dinucleotide oxidized + 5e-05 Reduced FMN + 5e-05 acyl carrier protein + 0.3208 L-Alanine + 5e-05 [2Fe-2S] iron-sulfur cluster + 5e-05 Biotin + 0.126 CTP + 5e-05 Heme O + 5e-05 Pyridoxal 5-phosphate + 0.12909 L-Tyrosine + 5e-05 Thiamine diphosphate + 5e-05 Reduced glutathione + 0.136 UTP + 0.019938 dGTP + 0.02995 dATP + 0.019938 dCTP + 0.02995 dTTP + 5e-05 Undecaprenyl diphosphate + 0.0276 two linked disacharide pentapeptide murein units (uncrosslinked, middle of chain) + 0.0276 three linked disacharide pentapeptide murein units (uncrosslinked, middle of chain) + 0.0276 three disacharide linked murein units (pentapeptide crosslinked tetrapeptide (A2pm->D-ala) tetrapeptide corsslinked tetrapeptide (A2pm->D-ala)) (middle of chain) + 0.0276 two disacharide linked murein units, pentapeptide crosslinked tetrapeptide (A2pm->D-ala) (middle of chain) + 0.0276 two disacharide linked murein units, pentapeptide corsslinked tripeptide (A2pm->A2pm) (middle of chain) + 0.00645 Phosphatidylglycerol (dihexadecanoyl, n-C16:0) + 0.00645 Cardiolipin (tetrahexadecanoyl, n-C16:0) + 0.00645 phosphatidylethanolamine (dihexadecanoyl, n-C16:0) + 0.00645 Phosphatidylglycerol (dihexadec-9-enoyl, n-C16:1) + 0.00645 Cardiolipin (tetrahexadec-9-enoyl, n-C16:1) + 0.00645 phosphatidylethanolamine (dihexadec-9enoyl, n-C16:1) + 0.00645 Phosphatidylglycerol (dioctadecanoyl, n-C18:0) + 0.00645 Cardiolipin (tetraoctadecanoyl, n-C18:0) + 0.00645 phosphatidylethanolamine (dioctadecanoyl, n-C18:0) + 0.00645 Phosphatidylglycerol (dioctadec-11-enoyl, n-C18:1) + 0.00645 Cardiolipin (tetraoctadec-11-enoyl, n-C18:1) + 0.00645 phosphatidylethanolamine (dioctadec-11-enoyl, n-C18:1) + 0.21594 L-Arginine + 0.27238 L-Asparagine + 0.43019 L-Isoleucine + 0.42814 L-Leucine + 0.43881 L-Lysine + 0.15598 L-Phenylalanine + 0.25236 L-Threonine + 0.03107 L-Tryptophan + 0.36104 L-Valine => 45.5628 Phosphate + 0.7302 Diphosphate + 45.5608 ADP + 45.5608 H+